caspase-11
EC 3.4.22.64
Class: Hydrolases > Acting on peptide bonds (peptidases) > Cysteine endopeptidases
Also called: CASP-11

[Reaction]
- Strict requirement for Asp at the P1 position and has a preferred cleavage sequence of (Ile/Leu/Val/Phe)-Gly-His-Asp!

[Comment]
- This murine enzyme is part of the family of inflammatory caspases, which also includes caspase-1 (EC 3.4.22.36), caspase-4 (EC 3.4.22.57) and caspase-5 (EC 3.4.22.58) in humans and caspase-12, caspase-13 and caspase-14 in mice. Contains a caspase-recruitment domain (CARD) in its N-terminal prodomain, which plays a role in procaspase activation. Like caspase-5, but unlike caspase-4, this enzyme can be induced by lipopolysaccharide [1]. This enzyme not only activates caspase-1, which is required for the maturation of proinflammatory cytokines such as interleukin-1beta (IL-1beta) and IL-18, but it also activates caspase-3 (EC 3.4.22.56), which leads to cellular apoptosis under pathological conditions [1,2]. Belongs in peptidase family C14.

[Orthologs]
- caspase 4 (CASP4, CASP11, K04394): human CASP4

[History]
- EC 3.4.22.64 created 2007

[References]
- Kang SJ et al. Dual role of caspase-11 in mediating activation of caspase-1 and caspase-3 under pathological conditions. J Cell Biol 149:613-22 (2000) PMID:10791975
- Hur J et al. Induction of caspase-11 by inflammatory stimuli in rat astrocytes: lipopolysaccharide induction through p38 mitogen-activated protein kinase pathway. FEBS Lett 507:157-62 (2001) PMID:11684090
- Wang S et al. Murine caspase-11, an ICE-interacting protease, is essential for the activation of ICE. Cell 92:501-9 (1998) PMID:9491891
- Endo M et al. C/EBP homologous protein (CHOP) is crucial for the induction of caspase-11 and the pathogenesis of lipopolysaccharide-induced inflammation. J Immunol 176:6245-53 (2006) PMID:16670335
- Chang HY and Yang X. Proteases for cell suicide: functions and regulation of caspases. Microbiol Mol Biol Rev 64:821-46 (2000) PMID:11104820
